Reaction: H+ + NADPH + O2 + Kynurenate <-> NADP+ + 7,8-Dihydro-7,8-dihydroxykynurenate (SABIO-RK)